Pathway: CTP biosynthesis via salvage pathway
Organism: Staphylococcus aureus (strain USA300)

Class: Pyrimidine metabolism

Sub-pathway: CTP from cytidine
Step 1 of 3: Uridine kinase, gene udk (SAUSA300_1568), UniProt Q2FGB5, EC 2.7.1.48
  uridine + ATP = UMP + ADP + H(+) [RHEA:16825]
  cytidine + ATP = CMP + ADP + H(+) [RHEA:24674]
  Location: Cytoplasm
  Evidence for the pathway: by sequence model
